Pathway: glycolysis
Organism: Pseudomonas syringae pv. tomato (strain ATCC BAA-871 / DC3000)

Class: Carbohydrate degradation

Sub-pathway: D-glyceraldehyde 3-phosphate and glycerone phosphate from D-glucose
Step 2 of 4: Glucose-6-phosphate isomerase, gene pgi (PSPTO_0959), UniProt Q888Q7, EC 5.3.1.9
  alpha-D-glucose 6-phosphate = beta-D-fructose 6-phosphate [RHEA:11816]
  Location: Cytoplasm
  Function: Catalyzes the reversible isomerization of glucose-6-phosphate to fructose-6-phosphate.
  Evidence for the pathway: by sequence model

Sub-pathway: D-glyceraldehyde 3-phosphate from glycerone phosphate
Step 1 of 1: Triosephosphate isomerase, gene tpiA (PSPTO_4494), UniProt Q87WQ1, EC 5.3.1.1
  D-glyceraldehyde 3-phosphate = dihydroxyacetone phosphate [RHEA:18585]
  Location: Cytoplasm
  Function: Involved in the gluconeogenesis. Catalyzes stereospecifically the conversion of dihydroxyacetone phosphate (DHAP) to D-glyceraldehyde-3-phosphate (G3P).
  Evidence for the pathway: by sequence model

Sub-pathway: pyruvate from D-glyceraldehyde 3-phosphate
Step 2 of 5: Phosphoglycerate kinase, gene pgk (PSPTO_0387), UniProt Q88AK3, EC 2.7.2.3
  (2R)-3-phosphoglycerate + ATP = (2R)-3-phospho-glyceroyl phosphate + ADP [RHEA:14801]
  Location: Cytoplasm
  Evidence for the pathway: by sequence model
Step 3 of 5: 2,3-bisphosphoglycerate-independent phosphoglycerate mutase, gene gpmI (PSPTO_5327), UniProt P52832, EC 5.4.2.12
  (2R)-2-phosphoglycerate = (2R)-3-phosphoglycerate [RHEA:15901] PMID:7896694
  Cofactors: Mn(2+)
  Evidence for the pathway: by sequence model
Step 4 of 5: Enolase 1, gene eno1 (PSPTO_1554), UniProt Q886M3, EC 4.2.1.11
  (2R)-2-phosphoglycerate = phosphoenolpyruvate + H2O [RHEA:10164]
  Cofactors: Mg(2+)
  Location: Cytoplasm. Secreted. Cell surface
  Function: Catalyzes the reversible conversion of 2-phosphoglycerate (2-PG) into phosphoenolpyruvate (PEP). It is essential for the degradation of carbohydrates via glycolysis.
  Evidence for the pathway: by sequence model
Step 4 of 5: Enolase 2, gene eno2 (PSPTO_4616), UniProt Q87WD5, EC 4.2.1.11
  (2R)-2-phosphoglycerate = phosphoenolpyruvate + H2O [RHEA:10164]
  Cofactors: Mg(2+)
  Location: Cytoplasm. Secreted. Cell surface
  Function: Catalyzes the reversible conversion of 2-phosphoglycerate (2-PG) into phosphoenolpyruvate (PEP). It is essential for the degradation of carbohydrates via glycolysis.
  Evidence for the pathway: by sequence model
